MNXR130044: lactoylglutathione lyase

Reaction: Glutathione isopropyl ester-methylglyoxal hemithioacetal (MNXM167828) = S-Lactoylglutathionyl isopropyl ester (MNXM169069)
Not balanced or not checked.
Compounds:
- Glutathione isopropyl ester-methylglyoxal hemithioacetal (MNXM167828; sabiorkM:25818)
- S-Lactoylglutathionyl isopropyl ester (MNXM169069; sabiorkM:25821)
EC numbers: 4.4.1.5 (lactoylglutathione lyase)

The same reaction in each source database:
- SABIO-RK 10789: Glutathione isopropyl ester-methylglyoxal hemithioacetal = S-Lactoylglutathionyl isopropyl ester
